MNXR130854: homoaconitate hydratase

Reaction: cis-Homo(4)-aconitate + H2O = Homo(4)-isocitrate
Not balanced or not checked.
Compounds:
- cis-Homo(4)-aconitate (MNXM164679; sabiorkM:27090)
- H2O (WATER; mnx:WATER), H2O, charge 0, SMILES [H]O[H]
- Homo(4)-isocitrate (MNXM167935; sabiorkM:27095)
EC numbers: 4.2.1.36 (homoaconitate hydratase)

The same reaction in each source database:
- SABIO-RK 11853: H2O + cis-Homo(4)-aconitate = Homo(4)-isocitrate
